Pathway figure: Bile acid synthesis occurs by two pathways, the classic ‘neutral’ pathway and the alternative ‘acidic’ pathway
Paper: Mechanisms of Disease: inborn errors of bile acid synthesis. Shikha S Sundaram, et al. Nat Clin Pract Gastroenterol Hepatol. ;5(8):456-468. PMC3888787, F1
Possible Homo sapiens genes, matched automatically to the figure's text: CYP27A1, CYP7A1, HSD3B7, AKR1D1

Caption: Bile acid synthesis occurs by two pathways, the classic ‘neutral’ pathway and the alternative ‘acidic’ pathway. In the classic ‘neutral’ pathway, the rate-limiting step in bile acid formation is the conversion of cholesterol to 7α-hydroxycholesterol by cholesterol 7α-hydroxylase. Multiple sequential steps that modify both the steroid nucleus and the side chain produce cholic acid and chenodeoxycholic acid. The main enzymes in this process include cholesterol 7α-hydroxylase, 3β-hydroxy-Δ5-C27-steroid dehydrogenase (encoded by HSD3B7), sterol 12a-hydroxylase, Δ4-3-oxosteroid-5β-reductase (encoded by AKR1D1 [previously known as SRD5B1]) and 3α-hydroxysteroid dehydrogenase. A series of side-chain modifications then occurs to yield cholic and chenodeoxycholic acid. Alternatively, via the alternative ‘acidic’ pathway, cholesterol is converted to 3β-hydroxy-5-cholestanoic acid by sterol 27-hydroxylase (encoded by CYP27A1). This is followed by conversion to 3β, 7α-dihydroxy-5-cholestenoic acid by oxysterol 7α-hydroxylase (encoded by CYP7B).
